Functional chromaffin cell plasticity in response to stress: focus on nicotinic, gap junction, and voltage-gated Ca2+ channels
Functional chromaffin cell plasticity in response to stress: focus on nicotinic, gap junction, and voltage-gated Ca2+ channels. Nathalie C. Guérineau, et al. J Mol Neurosci. ;48(2):368-386. PMC3664358, F7

The final result of β1-adrenergic receptor stimulation and chronic/intermittent hypoxia is the activation of transcription factors (HIF, CREB, …) and CACNA1H gene expression that lead to Cav3.2 channel incorporation into the plasma membrane. The pathway driven by β1-adrenergic receptor stimulation (isoprenaline, forskolin, pCPT-cAMP) is derived from . The pathway induced by chronic/intermittent hypoxia (NOX, ROS, PLC, PKG, HIF) is taken from .
